Pathway: isopentenyl diphosphate biosynthesis via DXP pathway
Organism: Clostridium botulinum (strain Alaska E43 / Type E3)

Class: Isoprenoid biosynthesis

Sub-pathway: isopentenyl diphosphate from 1-deoxy-D-xylulose 5-phosphate
Step 1 of 6: 1-deoxy-D-xylulose 5-phosphate reductoisomerase, gene dxr (CLH_1216), UniProt B2V4G1, EC 1.1.1.267
  1-deoxy-D-xylulose 5-phosphate + NADPH + H(+) => 2-C-methyl-D-erythritol 4-phosphate + NADP(+) [RHEA:13717]
  Cofactors: Mg(2+), Mn(2+)
  Evidence for the pathway: by sequence model
Step 3 of 6: 4-diphosphocytidyl-2-C-methyl-D-erythritol kinase, gene ispE (CLH_0463), UniProt B2UZH3, EC 2.7.1.148
  4-CDP-2-C-methyl-D-erythritol + ATP = 4-CDP-2-C-methyl-D-erythritol 2-phosphate + ADP + H(+) [RHEA:18437]
  Function: Catalyzes the phosphorylation of the position 2 hydroxy group of 4-diphosphocytidyl-2C-methyl-D-erythritol.
  Evidence for the pathway: by sequence model
Step 4 of 6: 2-C-methyl-D-erythritol 2,4-cyclodiphosphate synthase, gene ispF (CLH_0338), UniProt B2UYW8, EC 4.6.1.12
  4-CDP-2-C-methyl-D-erythritol 2-phosphate = 2-C-methyl-D-erythritol 2,4-cyclic diphosphate + CMP [RHEA:23864]
  Cofactors: a divalent metal cation
  Evidence for the pathway: by sequence model
